Organism: Homo sapiens
Source: CollecTRI2
Regulator class: candidate transcription cofactor
Content: signed links from curated resources and from text mining of abstracts (ExTRI2); counts in brackets are statements of an increase or a decrease

Activated targets (1):
- SLC2A4 (solute carrier family 2 member 4): ExTRI2 (2 up, 0 down); PMID 33760197

Regulator: RSBN1 (round spermatid basic protein 1)
